uncharacterized protein
KEGG ortholog K09802

Functional classification
  KEGG Orthology (KO) > Not Included in Pathway or Brite > Poorly characterized > Function unknown

Genes in model organisms
  Escherichia coli K-12 MG1655: tmaR

Cross-references
  COG: COG2926
